Text mining of the figure suggests these Homo sapiens genes: STAT3, IL23R, CD5L

Paper: PMC5858703
Pathway figure: Retinoic acid-related Orphan Receptor G (RORG): connecting sterol metabolism to regulation of the immune system and autoimmune disease
